# phosphatidylcholine---dolichol O-acyltransferase
EC 2.3.1.83
Class: Transferases > Acyltransferases > Transferring groups other than aminoacyl groups
Systematic name: 3-sn-phosphatidylcholine:dolichol O-acyltransferase

## Reaction
- 3-sn-phosphatidylcholine + dolichol = 1-acyl-sn-glycero-3-phosphocholine + acyldolichol

## Reactions in KEGG
- Phosphatidylcholine + Dolichol <=> Acyldolichol + 1-Acyl-sn-glycero-3-phosphocholine (R04227)

## Substrates
- 3-sn-phosphatidylcholine; dolichol

## Products
- 1-acyl-sn-glycero-3-phosphocholine; acyldolichol

## History
- EC 2.3.1.83 created 1984

## References
- Keenan RW and Kruczek ME. The esterification of dolichol by rat liver microsomes. Biochemistry 15:1586-91 (1976) PMID:4095
- Radominska-Pyrek A et al. Acyl esters of polyprenols: specificity of microsomal transacylase for polyprenols of different chain length and saturation. Acta Biochim Pol 26:125-34 (1979) PMID:506613
